L-tryptophan biosynthesis in Prochlorococcus marinus (strain MIT 9215)

Class: Amino-acid biosynthesis

Sub-pathway: L-tryptophan from chorismate
Step 2 of 5: Anthranilate phosphoribosyltransferase, gene trpD (P9215_09391), UniProt A8G4M3, EC 2.4.2.18
  N-(5-phospho-beta-D-ribosyl)anthranilate + diphosphate = 5-phospho-alpha-D-ribose 1-diphosphate + anthranilate [RHEA:11768]
  Cofactors: Mg(2+)
  Function: Catalyzes the transfer of the phosphoribosyl group of 5-phosphorylribose-1-pyrophosphate (PRPP) to anthranilate to yield N-(5'-phosphoribosyl)-anthranilate (PRA).
  Evidence for the pathway: by sequence model
Step 4 of 5: Indole-3-glycerol phosphate synthase, gene trpC (P9215_15251), UniProt A8G6A7, EC 4.1.1.48
  1-(2-carboxyphenylamino)-1-deoxy-D-ribulose 5-phosphate + H(+) = (1S,2R)-1-C-(indol-3-yl)glycerol 3-phosphate + CO2 + H2O [RHEA:23476]
  Evidence for the pathway: by sequence model
Step 5 of 5: Tryptophan synthase beta chain, gene trpB (P9215_01821), UniProt A8G2H0, EC 4.2.1.20
  (1S,2R)-1-C-(indol-3-yl)glycerol 3-phosphate + L-serine = D-glyceraldehyde 3-phosphate + L-tryptophan + H2O [RHEA:10532]
  Cofactors: pyridoxal 5'-phosphate
  Evidence for the pathway: by sequence model
